Quantitative Bioreactor Monitoring of Intracellular Bacterial Metabolites in Clostridiumautoethanogenum Using Liquid Chromatography–Isotope Dilution Mass Spectrometry
Quantitative Bioreactor Monitoring of Intracellular Bacterial Metabolites in Clostridiumautoethanogenum Using Liquid Chromatography–Isotope Dilution Mass Spectrometry. Laudina Safo, et al. ACS Omega. 2021 Jun 1;6(21):13518-13526. PMC8173575, F4

Mapping of the intracellular metabolites of C. autoethanogenum on its one-carbon metabolic pathway during the shift from acetogenesis to solventogenesis due to pH modulation. Circle size indicates the metabolite concentrations, small (low) → large (high), while small plain circles represent unchanged/unmapped metabolites. ACK: acetate kinase, ACS: acetyl CoA synthetase, ADH: alcohol dehydrogenase, ALDC: acetolactate decarboxylase, ALDH: acetaldehyde dehydrogenase, ALS: acetolactate synthase, AOR: acetaldehyde oxidoreductase, BDH: (R,R)-butanediol dehydrogenase, LDH: Lactate dehydrogenase, PC: pyruvate-carboxylase, PFL: pyruvate formate lyase, PFOR: pyruvate ferredoxin oxidoreductase, and PTA: phosphate acetyltransferase.
